Relations of Homo sapiens (25S)-3alpha,7alpha,12alpha-trihydroxy-5beta-cholestan-26-oyl-CoA(4-) in HumanCyc, through Pathway Commons
Pathway Commons derived these pairs by rule from the database's reactions. Any PMIDs belong to those reactions, and may not test the pair.

(25S)-3alpha,7alpha,12alpha-trihydroxy-5beta-cholestan-26-oyl-CoA(4-) is produced from (25R)-3alpha,7alpha,12alpha-trihydroxy-5beta-cholestan-26-oyl-CoA(4-).
(25S)-3alpha,7alpha,12alpha-trihydroxy-5beta-cholestan-26-oyl-CoA(4-) is used to produce (24E)-3alpha,7alpha,12alpha-trihydroxy-5beta-cholest-24-en-26-oyl-CoA(4-); (25R)-3alpha,7alpha,12alpha-trihydroxy-5beta-cholestan-26-oyl-CoA(4-); hydrogen donor.
(25S)-3alpha,7alpha,12alpha-trihydroxy-5beta-cholestan-26-oyl-CoA(4-) reacts with acceptor.